XRN2: pathway-derived functional interactions
Reactome functional interaction network. Organism: Homo sapiens.

XRN2 acts on [activation, catalysis] BMS1, DCAF13, DDX47, DDX49, DDX52, DHX37, EMG1, FBL, FCF1, IMP3, IMP4, KRR1, MPHOSPH10, NOC4L, NOP14, NOP56, NOP58, PDCD11, PWP2, RCL1, RPS14, RPS2, RPS6, RPS7, RPS9, RRP9, SNU13, TBL3, UTP11, UTP14A, UTP20, UTP25, UTP3, UTP6, WDR3, WDR36, WDR46.
XRN2 acts on and is acted on by [activation, catalysis] HEATR1, NOL11, NOL6, RRP36, RRP7A, UTP15, UTP18, UTP4, WDR43, WDR75.
XRN2 is acted on by [activation] MTREX, NCL.
XRN2 is acted on by [expression control] CEBPB.
XRN2 is functionally linked, without direction, to [same reaction] BOP1, EXOSC10, NOL12, RBM28, RRP1.